A compound

## Properties
* Formula: C15H17O3S. Na
* Exact mass: 300.0796
* Mol weight: 300.3484

This compound is Sodium 3-ethyl-7-isopropyl-1-azulenesulfonate.
KEGG compound C13414

## Cross-references
* CAS: 97683-31-3
* PubChem: 586156
* ChEBI: 32137
* NIKKAJI: J227.832D
